Organism: Homo sapiens

Complexes listed under this subunit:
TREM2_receptor: [this subunit], TREM2 [CellChatDB, CellPhoneDB]
DAP12 signaling homodimer complex: [this subunit] x2 [CORUM, PDB; PMID 15845448; PDB:4wol, PDB:4wo1, PDB:2l34]

Subunit: TYROBP